RPL13A (SGD:S000002240)
GO-CAM causal activity model. Organism: Saccharomyces cerevisiae S288C.

Annotated activities:
- RPL13A acts in cytoplasmic translation [curator inference: PMID 11983894]
- RPL13A has structural constituent of ribosome [curator inference: PMID 11983894]
Other statements:
- RPL13A (part of cytosolic large ribosomal subunit) [direct assay: PMID 11983894]